MNXR171625: reaction in the MetaNetX namespace

Reaction: L-cysteinyl-[protein] (MNXM1089926) + L-arginyl-[protein] (MNXM1090164) + methylglyoxal (MNXM310) = N(5)-[4-(S-L-cysteinyl-[protein])-5-methyl-1H-imidazol-2-yl]-L-ornithinyl-[protein] (MNXM1091153) + 2 H2O (WATER)
Not balanced or not checked.
Compounds:
- L-cysteinyl-[protein] (MNXM1089926; rheaG:10131)
- L-arginyl-[protein] (MNXM1090164; rheaG:10532)
- methylglyoxal (MNXM310; chebi:17158), C3H4O2, charge 0, SMILES CC(=O)C=O
- N(5)-[4-(S-L-cysteinyl-[protein])-5-methyl-1H-imidazol-2-yl]-L-ornithinyl-[protein] (MNXM1091153; rheaG:15770)
- H2O (WATER; mnx:WATER), H2O, charge 0, SMILES [H]O[H]

The same reaction in each source database:
- Rhea 61204: L-arginyl-[protein] + methylglyoxal + L-cysteinyl-[protein] = N(5)-[4-(S-L-cysteinyl-[protein])-5-methyl-1H-imidazol-2-yl]-L-ornithinyl-[protein] + 2 H2O + H(+)
